brassinolide biosynthesis I

Organisms with evidence: Arabidopsis thaliana col, Solanum lycopersicum
Source: MetaCyc

Identifier: PWY-699
Synonyms: brassinosteroid biosynthesis - early and late C-6 oxidation pathways
Pathway class: Brassinosteroid Biosynthesis
Expected taxonomic range: Embryophyta
References: PMID 9865154, 9990098, 15012241, 11746219, 12376657, 14502988, 12445121, 10631252, 10982435, 12223591, 17138693, 11268216, 11161013, 11551544

Summary:
Brassinosteroids are steroidal hormones that regulate the growth and development of plants. Brassinosteroids are C27, C28 and C29 steroids depending on their C-24 alkyl substituents. More than 50 free, naturally occurring brassinosteroids have been identified in plants, of which brassinolide (BL) is the most biologically active C28, and together with its C28 congeners, is distributed widely in the plant kingdom [PMID 15012241]. The biosynthesis pathway of brassinolide was initially elucidated using cultured Catharanthus roseus cells. Extensive metabolic studies suggested parallel-branched brassinolide pathways, namely the early and late C-6 oxidation pathways [PMID 14502988]. It has proposed that the late C-6 oxidation pathway plays a predominant role in the light, whereas the early C-6 oxidation pathway is dominant in the dark [PMID 10982435]. Recent studies suggest that there is a crosstalk between these parallel pathways, implying that they are not totally autonomous. The operation of an early C-22 oxidation branch of the brassinosteroid biosynthetic pathway has also been demonstrated (see brassinosteroid biosynthesis II) [PMID 12376657]. Thus, brassinosteroid biosynthesis pathways are highly networked. The identification of Arabidopsis mutants defective in enzymes of the various branches of the brassinosteroids biosynthesis pathway has been instrumental in the elucidation of the many steps of the biosynthesis of those compounds. Those mutants often display a dwarf phenotype. Although the current evidence indicates that both the early and late C-6 oxidation pathways are common in the plant kingdom, as seen in plants such as rice, pea and zinnia [PMID 11161013, 12223591, 12445121], it appears that in tomato and tobacco the late C-6 oxidation pathway is predominant as endogenous brassinosteroids of these species comprise only members of this branch [PMID 11551544, 10631252, 9990098]. A putative brassinosteroid receptor has been described: BRI1 [PMID 11268216]. Although many of the genes encoding brassinosteroid biosynthetic enzymes have been cloned using brassinosteroid biosynthetic mutants, with the exception of the enzymes encoded by DWF4 and DET2, few have been expressed and purified.

Steps:
1. campesterol => campest-4-en-3β-ol (EC 5.3.3.1; RXN-709)
   enzyme: Δ5-Δ4-isomerase, gene not recorded
2. campest-4-en-3β-ol + NAD+ => campest-4-en-3-one + NADH + H+ (EC 1.1.1.357; RXN-710)
   enzyme: 3β-hydroxysteroid dehydrogenase, gene not recorded
3. H+ + campest-4-en-3-one + NADPH => (5α)-campestan-3-one + NADP+ (EC 1.3.1.22; RXN-711)
   enzyme: campest-4-en-3-one,NADPH:steroid 5α-reductase [Arabidopsis thaliana], encoded by DET2 (At2g38050)
4. (5α)-campestan-3-one + a reduced unknown electron carrier => campestanol + an oxidized unknown electron carrier (EC 1.1.-.-; RXN-712)
   no enzyme is linked to this step in the database
5. campestanol + oxygen + a reduced [NADPH-hemoprotein reductase] => 6-deoxocathasterone + H2O + an oxidized [NADPH-hemoprotein reductase] (EC 1.14.14.178; RXN-773)
   enzyme: campestanol hydroxylase [Arabidopsis thaliana], encoded by CYP90B1 (At3g50660)
6. 6-deoxocathasterone + oxygen + a reduced [NADPH-hemoprotein reductase] => 6-deoxoteasterone + H2O + an oxidized [NADPH-hemoprotein reductase] (EC 1.14.14.147; RXN-774)
   enzyme: 6-deoxocathasterone hydroxylase [Arabidopsis thaliana], encoded by CYP90A1 (At5g05690)
7. 6-deoxoteasterone + oxygen + a reduced [NADPH-hemoprotein reductase] => 3-dehydro-6-deoxoteasterone + 2 H2O + an oxidized [NADPH-hemoprotein reductase] (EC 1.14.19.79; RXN-775)
   enzyme: 6-deoxoteasterone 3-dehydrogenase, gene not recorded
8. 3-dehydro-6-deoxoteasterone + a reduced unknown electron carrier => 6-deoxotyphasterol + an oxidized unknown electron carrier (EC 1.1.99.M2; RXN-776)
   no enzyme is linked to this step in the database
9. 6-deoxotyphasterol + oxygen + a reduced [NADPH-hemoprotein reductase] => 6-deoxocastasterone + H2O + an oxidized [NADPH-hemoprotein reductase] (EC 1.14.14.M54; RXN-777)
   enzyme: 6-deoxotyphasterol C-23 hydroxylase [Arabidopsis thaliana], encoded by CYP90C1 (At4g36380), CYP90D1 (At3g13730)
10. 6-deoxocastasterone + oxygen + a reduced [NADPH-hemoprotein reductase] => 6α-hydroxy-castasterone + H2O + an oxidized [NADPH-hemoprotein reductase] (EC 1.14.14; RXN-778)
   enzyme: 6-deoxocastasterone 6-hydroxylase [Arabidopsis thaliana], encoded by CYP85A2 (At3g30180), CYP85A1 (At5g38970)
11. 6α-hydroxy-castasterone + a reduced [NADPH-hemoprotein reductase] + oxygen => castasterone + an oxidized [NADPH-hemoprotein reductase] + 2 H2O (EC 1.14.19; RXN-779)
   enzyme: 6α-hydroxy-castasterone 6-dehydrogenase [Arabidopsis thaliana], encoded by CYP85A2 (At3g30180)
   enzyme: 6-hydroxy-castasterone 6-dehydrogenase [Arabidopsis thaliana], encoded by CYP85A1 (At5g38970)
   enzyme: castasterone synthase [Solanum lycopersicum], encoded by CYP85A3 (Q50LE0)
12. 6-deoxotyphasterol + oxygen + a reduced [NADPH-hemoprotein reductase] => 6-hydroxytyphasterol + H2O + an oxidized [NADPH-hemoprotein reductase] (EC 1.14.14; RXN-4241)
   enzyme: 6-deoxotyphasterol 6-hydroxylase [Arabidopsis thaliana], encoded by CYP85A2 (At3g30180), CYP85A1 (At5g38970)
   follows step 8
13. 6-hydroxytyphasterol + a reduced [NADPH-hemoprotein reductase] + oxygen => typhasterol + an oxidized [NADPH-hemoprotein reductase] + 2 H2O (EC 1.14.19; RXN-16171)
   enzyme: 6-hydroxytyphasterol 6-dehydrogenase [Arabidopsis thaliana], encoded by CYP85A1 (At5g38970), CYP85A2 (At3g30180)
14. 3-dehydro-6-deoxoteasterone + oxygen + a reduced [NADPH-hemoprotein reductase] => 3-dehydro-6-hydroxyteasterone + H2O + an oxidized [NADPH-hemoprotein reductase] (EC 1.14.14; RXN-11535)
   enzyme: 3-dehydro-6-deoxoteasterone 6-hydroxylase [Arabidopsis thaliana], encoded by CYP85A1 (At5g38970)
   enzyme: 3-dehydro-6-oxoteasterone 6-hydroxylase [Arabidopsis thaliana], encoded by CYP85A2 (At3g30180)
   follows step 7
15. 3-dehydro-6-hydroxyteasterone + a reduced [NADPH-hemoprotein reductase] + oxygen => 3-dehydroteasterone + an oxidized [NADPH-hemoprotein reductase] + 2 H2O (EC 1.14.19; RXN-16173)
   enzyme: 3-dehydro-6-hydroxyteasterone 6-dehydrogenase [Arabidopsis thaliana], encoded by CYP85A2 (At3g30180), CYP85A1 (At5g38970)
16. 6-deoxoteasterone + oxygen + a reduced [NADPH-hemoprotein reductase] => 6-hydroxyteasterone + H2O + an oxidized [NADPH-hemoprotein reductase] (EC 1.14.14; RXN-11536)
   enzyme: 6-deoxoteasterone 6-hydroxylase [Arabidopsis thaliana], encoded by CYP85A2 (At3g30180), CYP85A1 (At5g38970)
   follows step 6
17. 6-hydroxyteasterone + a reduced [NADPH-hemoprotein reductase] + oxygen => teasterone + an oxidized [NADPH-hemoprotein reductase] + 2 H2O (EC 1.14.19; RXN-16172)
   enzyme: 6-hydroxyteasterone 6-dehydrogenase [Arabidopsis thaliana], encoded by CYP85A2 (At3g30180), CYP85A1 (At5g38970)
18. campestanol + oxygen + a reduced unknown electron carrier => (6α)-hydroxycampestanol + H2O + an oxidized unknown electron carrier (EC 1.14.99.-; RXN-713)
   no enzyme is linked to this step in the database
   follows step 4
19. (6α)-hydroxycampestanol + an oxidized unknown electron carrier => 6-oxocampestanol + a reduced unknown electron carrier (RXN-714)
   no enzyme is linked to this step in the database
20. 6-oxocampestanol + oxygen + a reduced [NADPH-hemoprotein reductase] => cathasterone + H2O + an oxidized [NADPH-hemoprotein reductase] (EC 1.14.14.178; RXN-715)
   enzyme: 6-oxocampestanol hydroxylase [Arabidopsis thaliana], encoded by CYP90B1 (At3g50660)
21. cathasterone + oxygen + a reduced [NADPH-hemoprotein reductase] => teasterone + H2O + an oxidized [NADPH-hemoprotein reductase] (EC 1.14.14.147; RXN-716)
   enzyme: cathasterone hydroxylase [Arabidopsis thaliana], encoded by CYP90A1 (At5g05690)
22. teasterone + a reduced [NADPH-hemoprotein reductase] + oxygen => 3-dehydroteasterone + an oxidized [NADPH-hemoprotein reductase] + 2 H2O (EC 1.14.19.79; RXN-717)
   no enzyme is linked to this step in the database
   follows step 17
23. 3-dehydroteasterone + a reduced unknown electron carrier => typhasterol + an oxidized unknown electron carrier (EC 1.1.99.M2; RXN-718)
   no enzyme is linked to this step in the database
   follows step 15
24. typhasterol + oxygen + a reduced [NADPH-hemoprotein reductase] => castasterone + H2O + an oxidized [NADPH-hemoprotein reductase] (EC 1.14.14.M54; RXN-719)
   enzyme: typhasterol C-23 hydroxylase [Arabidopsis thaliana], encoded by CYP90C1 (At4g36380), CYP90D1 (At3g13730)
   follows step 13
25. castasterone + a reduced [NADPH-hemoprotein reductase] + oxygen => brassinolide + an oxidized [NADPH-hemoprotein reductase] + H2O (EC 1.14.14.180; RXN-720)
   enzyme: brassinolide synthase [Solanum lycopersicum], encoded by CYP85A3 (Q50LE0)
   enzyme: brassinolide synthase [Arabidopsis thaliana], encoded by CYP85A2 (At3g30180)
   follows step 11

Genes (8): DET2, CYP90B1, CYP90A1, CYP90C1, CYP90D1, CYP85A2, CYP85A1, CYP85A3
